Drug group: Combination of carbonic anhydrase inhibitor and beta blocker
KEGG drug group DG03030

Class
- Ophthalmic agent
- DG03201  Intraocular pressure lowering agent

Members
- D08493  Dorzolamide hydrochloride and timolol maleate (JP18)  <JP/US>
- D10298  Brimonidine tartrate and timolol maleate  <JP/US>
- D10512  Brinzolamide and timolol maleate  <JP>

Comment
- Antiglaucoma
